# priC-ybaM

Organism: Escherichia coli K-12 MG1655
Source: RegulonDB 14.5
Location: 490110-490812, reverse strand
Promoter sequences: the transcription start is the capital letter

Genes in order:
1. priC (b0467): replication restart protein PriC
2. ybaM (b0466): DUF2496 domain-containing protein YbaM

Transcription units:
- priC, ybaM. Weak evidence.
